yybP-ykoY regulon
Chloroflexus sp. Y-400-fl, RegPrecise 3

Regulator family: RF00080
Regulog: yybP-ykoY - Chloroflexia
Regulator type: RNA regulatory element
Size: 1 genes in 1 operons
Method: comparative genomics reconstruction; positions are relative to the first gene's start codon

Regulated operons:
- ykoY. Element: AGTGCGTAACGTTGG... at -190 (score 51.2). Genes: ykoY (Chy400_2382): Membrane protein TerC, possibly involved in tellurium resistance.
